Nicorandil
KEGG compound C13280

Properties
Formula: C8H9N3O4
Exact mass: 211.0593
Mol weight: 211.1748

Comment
Same as: D01810

Cross-references
CAS: 65141-46-0
PubChem: 586024
ChEBI: 31905
NIKKAJI: J4.534I
